MNXR144454: beta-N-acetylglucosaminylglycopeptide beta-1,4-galactosyltransferase

Reaction: UDP + beta-D-Glucosyl-1,4-N-acetylglucosamine = UDP-alpha-D-glucose + N-acetyl-beta-D-glucosamine
Not balanced or not checked.
Compounds:
- UDP (MNXM1102128; chebi:58223), C9H11N2O12P2, charge -3, SMILES O=C1C=CN([C@@H]2O[C@H](COP(=O)([O-])OP(=O)([O-])[O-])[C@@H](O)[C@H]2O)C(=O)N1
- beta-D-Glucosyl-1,4-N-acetylglucosamine (MNXM167293; sabiorkM:21303)
- UDP-alpha-D-glucose (MNXM1364019; chebi:58885), C15H22N2O17P2, charge -2, SMILES O=C1C=CN([C@@H]2O[C@H](COP(=O)([O-])OP(=O)([O-])O[C@H]3O[C@H](CO)[C@@H](O)[C@H](O)[C@H]3O)[C@@H](O)[C@H]2O)C(=O)N1
- N-acetyl-beta-D-glucosamine (MNXM2138; chebi:28009), C8H15NO6, charge 0, SMILES CC(=O)N[C@@H]1[C@@H](O)[C@H](O)[C@@H](CO)O[C@H]1O
EC numbers: 2.4.1.38 (beta-N-acetylglucosaminylglycopeptide beta-1,4-galactosyltransferase)

The same reaction in each source database:
- SABIO-RK 7172: UDPglucose + N-Acetylglucosamine = UDP + beta-D-Glucosyl-1,4-N-acetylglucosamine
